Casp4: innate immunity interactions
Curated in InnateDB. Organism: Mus musculus.

Casp1 interacts with Casp4 (physical association). coimmunoprecipitation, macrophage, ascites, PMID 19124602; coimmunoprecipitation, bone marrow macrophage, PMID 22002608
Cleavage reaction involving PSEN1 and Casp4 (cleavage; Casp4 as enzyme, PSEN1 as enzyme target). protease assay, PMID 10069390